MNXR160420: Formation of Lysopc A C28:1 (Delta 5) by Phospholipase A2

Reaction: phosphatidylcholine(1+) (MNXM726687) + H2O (WATER) = R total 2 position (MNXM739609) + Lysopc A C28:1 (Delta 5) (MNXM744820)
Not balanced or not checked.

The same reaction in each source database:
- BiGG PCHOLN281_HSPLA2 (Formation of Lysopc A C28:1 (Delta 5) by Phospholipase A2): H+ + R total 2 position + Lysopc A C28:1 (Delta 5) = H2O H2O + Phosphatidylcholine (homo sapiens)
